# Arginyl-tRNA synthetase (argS, b1876, UniProt P11875); also called Arginine--tRNA ligase, ArgRS

Organism: Escherichia coli K-12 MG1655
EC: 6.1.1.19
Location: Cytoplasm
General function: Involved in nucleotide binding
Specific function: ATP + L-arginine + tRNA(Arg) = AMP + diphosphate + L-arginyl-tRNA(Arg)

## Reactions
L-Arginine + Adenosine triphosphate + tRNA(Arg) <=> Adenosine monophosphate + L-Arginyl-tRNA(Arg) + Pyrophosphate
Adenosine triphosphate + L-Arginine + tRNA(Arg) <=> Adenosine monophosphate + Pyrophosphate + L-Arginyl-tRNA(Arg)
L-Arginine + tRNA(Arg) + Adenosine triphosphate + Hydrogen ion => Pyrophosphate + Adenosine monophosphate + L-arginyl-tRNA(Arg)
Adenosine triphosphate + L-Arginine + tRNA(Arg) => Adenosine monophosphate + Pyrophosphate + L-arginyl-tRNA(Arg)

## Metabolites
Adenosine monophosphate; Adenosine triphosphate; Hydrogen ion; L-Arginine; Pyrophosphate

## Gene Ontology
Component: cell part; cytoplasm; intracellular part
Function: adenyl nucleotide binding; adenyl ribonucleotide binding; aminoacyl-tRNA ligase activity; arginine-tRNA ligase activity; ATP binding; binding; catalytic activity; ligase activity; ligase activity, forming aminoacyl-tRNA and related compounds; ligase activity, forming carbon-oxygen bonds; nucleoside binding; nucleotide binding; purine nucleoside binding
Process: arginyl-tRNA aminoacylation; biosynthetic process; cellular macromolecule biosynthetic process; cellular macromolecule metabolic process; macromolecule biosynthetic process; macromolecule metabolic process; metabolic process; ncRNA metabolic process; RNA metabolic process; translation; tRNA aminoacylation; tRNA aminoacylation for protein translation; tRNA metabolic process

## References
PMID 9278503, PMID 2668891, PMID 16738553, PMID 9097040